MNXR187223: reaction in the MetaNetX namespace

Reaction: PltL-Cl2-pyrrole-2-carboxylate + 3 malonyl-CoA + 3 H(+) + NADPH = PltL-Pre-Pyoluteorin + 3 CO2 + NADP(+) + 3 CoA
Mass and charge balanced.

The same reaction in each source database:
- ModelSEED rxn47021: NADPH + 4 H+ + 3 Malonyl-CoA + PltL-Cl2-pyrrole-2-carboxylate = NADP + 3 CoA + 3 CO2 + PltL-Pre-Pyoluteorin
